Curated chemical-gene interactions, Comparative Toxicogenomics Database
Organism: Rattus norvegicus

Effects on cell and tissue processes:
- the compound inhibits the reaction [Cannabidiol inhibits the reaction [Paclitaxel results in increased cell death]], in Embryo, Mammalian, Ganglia, Spinal, Cells, Cultured (PMID 31077084)
- the compound inhibits the reaction [[4-Aminopyridine co-treated with Calcium Chloride] results in increased glutamate secretion], in Cerebral Cortex, Synaptosomes (PMID 33621091)
- typhaneoside promotes the reaction [the compound inhibits the reaction [[4-Aminopyridine co-treated with Calcium Chloride] results in increased glutamate secretion]], in Cerebral Cortex, Synaptosomes (PMID 33621091)
- the compound inhibits the reaction [4-Aminopyridine results in increased positive regulation of glutamate secretion, neurotransmission], in Hippocampus, Synaptosomes (PMID 28132918, 31264847)
- ciproxifan promotes the reaction [the compound inhibits the reaction [4-Aminopyridine results in increased positive regulation of glutamate secretion, neurotransmission]], in Hippocampus, Synaptosomes (PMID 28132918)
- cycloheterophyllin promotes the reaction [the compound inhibits the reaction [4-Aminopyridine results in increased positive regulation of glutamate secretion, neurotransmission]], in Hippocampus, Synaptosomes (PMID 31264847)

Compound: CGP 37157 (MeSH C079032)
